Pathway figure: Proposed schematic mode of YY1/PRMT5/LATS2/YAP signalling axis in the pathogenesis of laryngeal cancer
Paper: Dysregulated YY1/PRMT5 axis promotes the progression and metastasis of laryngeal cancer by targeting Hippo pathway. Nan Wang, et al. J Cell Mol Med. 2021 Jan;25(2):946-959. PMC7812261, F7
Text mining of the figure suggests these Homo sapiens genes: MST1, STK3, PRMT5, YY1AP1

Caption: Proposed schematic mode of YY1/PRMT5/LATS2/YAP signalling axis in the pathogenesis of laryngeal cancer. YY1/PRMT5 axis is essential for Hippo pathway‐promoted proliferation and migration of laryngeal cancer cells
